# Neuraminidase (gene NA, UniProt Q6DPK0, HMDBP14252)

Organism: Influenza A virus (A/Ck/HK/37.4/2002(H5N1))
EC: 3.2.1.18
Specific function: Catalyzes the removal of terminal sialic acid residues from viral and cellular glycoconjugates. Cleaves off the terminal sialic acids on the glycosylated HA during virus budding to facilitate virus release. Additionally helps virus spread through the circulation by further removing sialic acids from the cell surface. These cleavages prevent self-aggregation and ensure the efficient spread of the progeny virus from cell to cell. Otherwise, infection would be limited to one round of replication. Described as a receptor-destroying enzyme because it cleaves a terminal sialic acid from the cellular receptors. May facilitate viral invasion of the upper airways by cleaving the sialic acid moieties on the mucin of the airway epithelial cells. Likely to plays a role in the budding process through its association with lipid rafts during intracellular transport. May additionally display a raft-association independent effect on budding. Plays a role in the determination of host range restriction on replication and virulence. Sialidase activity in late endosome/lysosome traffic seems to enhance virus replication.
Domains: Neur (PF00064)

## Gene Ontology
Biological process: carbohydrate metabolic process; viral budding from plasma membrane
Cellular component: integral to membrane; host cell plasma membrane; virion membrane
Molecular function: metal ion binding; exo-alpha-(2->3)-sialidase activity; exo-alpha-(2->6)-sialidase activity; exo-alpha-(2->8)-sialidase activity

## References
PMID 15241415